phosphatidylcholine biosynthesis IV (MetaCyc pathway; reactions matched in BKMS-react)

- phosphoethanolamine N-methyltransferase (EC 2.1.1.103) [Arabidopsis thaliana NMT1, NMT2, NMT3]: S-adenosyl-L-methionine + ethanolamine phosphate = S-adenosyl-L-homocysteine + N-methylethanolamine phosphate
   note: natural substrates
   ids: KEGG R02037; MetaCyc 2.1.1.103-RXN; SABIO-RK 2059; BRENDA BR43862
- phosphoethanolamine N-methyltransferase (EC 2.1.1.103) [Arabidopsis thaliana NMT1, NMT2, NMT3]: S-adenosyl-L-methionine + 2-(methylamino)ethyl phosphate = S-adenosyl-L-homocysteine + 2-(dimethylamino)ethyl phosphate
   note: natural substrates
   ids: KEGG R06868; MetaCyc RXN-5642; BRENDA BS319571
- phosphatidyl-N-methylethanolamine N-methyltransferase (EC 2.1.1.71) [Homo sapiens PEMT; Mus musculus Pemt; Saccharomyces cerevisiae S288C OPI3; Arabidopsis thaliana PLMT]; methylene-fatty-acyl-phospholipid synthase (EC 2.1.1.16); phosphatidylethanolamine N-methyltransferase (EC 2.1.1.17) [Homo sapiens PEMT; Mus musculus Pemt; Saccharomyces cerevisiae S288C CHO2, OPI3]: S-adenosyl-L-methionine + phosphatidyl-N,N-dimethylethanolamine = S-adenosyl-L-homocysteine + phosphatidylcholine
   note: natural substrates
   ids: KEGG R01320; MetaCyc RXN4FS-2; SABIO-RK 1534; BRENDA BS319863
-  (EC 2.7.7); N-methylphosphoethanolamine cytidylyltransferase (EC 2.7.7.57): CTP + N,N-dimethylethanolamine phosphate = CDP-N,N-dimethylethanolamine + diphosphate
   note: natural substrates
   ids: MetaCyc RXN4FS-3; BRENDA BS358659
-  (EC 2.7.8): CDP-N-dimethylethanolamine + 1,2-diacyl-sn-glycerol = phosphatidyl-N-dimethylethanolamine + CMP + H+
   note: natural substrates, generic
   ids: MetaCyc RXN4FS-4
Gene names in square brackets are Swiss-Prot proteins with that EC number.